Cd180: innate immunity interactions
Curated in InnateDB. Organism: Mus musculus.

- Tlr2 and Tlr4 physically associate with Cd180 (physical association). anti bait coimmunoprecipitation, macrophage, ascites, PMID 23521167